CPD-8573 (cpd25348) in ModelSEED biochemistry

formula C8H14NO6R, charge 0; SMILES *OC1O[C@H](CO)[C@H](O)[C@H](O)C1NC(C)=O

MetaCyc CPD-8573

Consumed in:
- UDP-galactose + CPD-8573 <=> UDP + H+ + BETA-D-GALACTOSYL-ETCETERA-GALACTOSAMINY (rxn17506, EC 2.4.1.122)
- H2O + CPD-8573 <=> Acetate + H+ + CPD-8572 (rxn17776, EC 3.1.1.58)